Organism: Escherichia coli K-12 MG1655
EC: 2.1.1.-
General function: peptidyl-lysine trimethylation
Specific function: Methylates ribosomal protein L11.

## Gene Ontology
Function: cytoplasm; N-terminal peptidyl-alanine trimethylation; peptidyl-lysine trimethylation; protein-lysine N-methyltransferase activity

Protein: Ribosomal protein L11 methyltransferase (prmA, b3259, UniProt P0A8T1)